Pathway figure: Auxin-related pathways in E
Paper: Integrated Transcriptomic and Metabolomic Analysis Reveals Biochar-Induced Enhancement of Growth and Secondary Metabolism in the Medicinal Plant Echinacea purpurea. Liru Tan, et al. Int J Mol Sci. 2025 Dec;26(23). PMC12691805, F4
Candidate Homo sapiens genes, from OCR of the figure and alias matching: ABCB1

Caption: Auxin-related pathways in E. purpurea leaves in response to biochar amendment. Diagrams show auxin (a) biosynthesis, (b) transport, and (c) signal transduction. Gene expression heatmap (color bar: −4→0→4): Blue indicates low gene expression levels, while red indicates high expression levels (with 0 representing the baseline level); the colored blocks adjacent to the genes represent the relative expression levels of these genes across different samples. Abbreviations: ASA2, anthranilate synthase alpha 2; PAI, polyamide-imide; TIR1, transport inhibitor response 1; TSB1/2, tryptophan synthase beta 1/2; TAA1, tryptophan aminotransferase of Arabidopsis 1; YUC, YUCCA; GH3, Gretchen Hagen 3; ARF, auxin response factors; ILR1, IAA-leucine resistant 1; PIN, PIN-FORMED; AUX1, Auxin permease 1; PGP1, P-glycoprotein 1; PILS, PIN-LIKES; ABCB, ATP-binding cassette B; SAUR, small auxin up RNA
